Curated chemical-gene interactions, Comparative Toxicogenomics Database
Organism: Ovis aries

Interactions in context:
- the compound inhibits the reaction [ABCG2 protein results in increased transport of ethirimol] (PMID 37011773)
- the compound inhibits the reaction [ABCG2 protein results in increased transport of flupyradifurone] (PMID 37011773)

Compound: 3-(6-isobutyl-9-methoxy-1,4-dioxo-1,2,3,4,6,7,12,12a-octahydropyrazino(1',2'-1,6)pyrido(3,4-b)indol-3-yl)propionic acid tert-butyl ester (MeSH C541506)
